A compound

Properties
  Formula: (CHO2)2. Ca
  Exact mass: 129.9579
  Mol weight: 130.11

Classification
  Pesticides > Pesticides > Plant growth regulators > Others

The compound described above: Calcium formate
KEGG compound C18586
Also called: Formic acid, calcium salt

Cross-references
  CAS: 544-17-2
  PubChem: 124489260
  ChEBI: 81851
